A mathematical model (Homo sapiens; Severe acute respiratory syndrome coronavirus 2)

Compartments: France (size 1) NCIT:C16592

Species
- Susceptible_confined: symbol S_c; initial 0; NCIT:C25549
- Susceptible_unconfined: symbol S_u; initial 6.699e+07
- Exposed: symbol E; initial 112; NCIT:C171133
- Infected_reported: symbol I_r; initial 12; NCIT:C171133
- Infected_unreported: symbol I_u; initial 50; NCIT:C171133; NCIT:C43234
- Recovered: symbol R; initial 0
- Quarantined: symbol Q; initial 36; NCIT:C71902

Reactions
1. Susceptible_confined_to_Susceptible_unconfined: Susceptible_confined => Susceptible_unconfined
   rate = _1 * Rate_Law_for_reaction(m_t, S_c)
   NCIT:C42882
2. Susceptible_unconfined_to_Susceptible_confined: Susceptible_unconfined => Susceptible_confined
   rate = _1 * m_t * S_u
   NCIT:C25549
3. Susceptible_unconfined_to_Exposed: Susceptible_unconfined => Exposed
   modifiers: Infected_reported (raises the rate), Infected_unreported (raises the rate)
   rate = _1 * Rate_Law_for_reaction_2(sigma, beta, n, I_r, I_u, S_u)
4. Susceptible_unconfined_to_Quarantined: Susceptible_unconfined => Quarantined
   modifiers: Infected_reported (raises the rate), Infected_unreported (raises the rate)
   rate = _1 * Rate_Law_for_reaction_3(sigma, beta, n, I_r, I_u, S_u)
   NCIT:C71902
5. Quarantined_to_Infected_reported: Quarantined => Infected_reported
   rate = _1 * Rate_Law_for_reaction_4(theta, lambda, Q)
   NCIT:C128320, NCIT:C171133
6. Exposed_to_Infected_reported: Exposed => Infected_reported
   rate = _1 * Rate_Law_for_reaction_5(mu, f, E)
   NCIT:C171133, NCIT:C128320
7. Exposed_to_Infected_unreported: Exposed => Infected_unreported
   rate = _1 * Rate_Law_for_reaction_6(mu, f, E)
   NCIT:C128320, NCIT:C171133
8. Infected_reported_to_Recovered: Infected_reported => Recovered
   rate = _1 * eta_r * I_r
   NCIT:C25746
9. Infected_unreported_to_Recovered: Infected_unreported => Recovered
   rate = _1 * eta_u * I_u
   NCIT:C25746
10. Quarantined_to_Susceptible_unconfined: Quarantined => Susceptible_unconfined
   rate = _1 * Rate_Law_for_Quarantined_to_Susceptible_unconfined(theta, lambda, Q)
   NCIT:C42882

Rules and equations
- b = (-p) / (tau_f - tau_3)
- a = (-ln(1 - p)) / (tau_2 - tau_1)
- m_t = 0 + m_t_phase_1 * (1 - exp((-a) * (time - tau_1))) + m_t_phase_2 * p + m_t_phase_3 * (p + b * (time - tau_3))

Functions
- Rate_Law_for_reaction(m_t, S_c) = (1 - m_t) * S_c
- Rate_Law_for_reaction_2(sigma, beta, n, I_r, I_u, S_u) = (1 - sigma) * beta * (n * I_r + I_u) * S_u
- Rate_Law_for_reaction_5(mu, f, E) = mu * f * E
- Rate_Law_for_reaction_6(mu, f, E) = mu * (1 - f) * E
- Rate_Law_for_reaction_4(theta, lambda, Q) = theta * lambda * Q
- Rate_Law_for_reaction_3(sigma, beta, n, I_r, I_q, S_u) = sigma * beta * (n * I_r + I_q) * S_u
- Rate_Law_for_Quarantined_to_Susceptible_unconfined(theta, lambda, Q) = theta * (1 - lambda) * Q

Parameters
p = 0.93; f = 0.2; n = 0.5; lambda = 0.3; q = 0.83; sigma = 0.2; beta = 2.115e-08; mu = 0.2; eta_r = 0.1; eta_u = 0.25; theta = 0.0714286; tau_1 = 21
tau_2 = 47; tau_3 = 76; tau_f = 189; m_t_phase_1 (trigger_phase_1) = 0; m_t_phase_2 (trigger_phase_2) = 0; m_t_phase_3 (trigger_phase_3) = 0

Events
- Phase_1: when time > tau_1, set m_t_phase_1 = 1
- Phase_2: when time > tau_2, set m_t_phase_1 = 0, m_t_phase_2 = 1
- Phase_3: when time > tau_3, set m_t_phase_2 = 0, m_t_phase_3 = 1
- End_phase: when time > tau_f, set m_t_phase_3 = 0

This is Zongo2020 - model of COVID-19 transmission dynamics under containment measures in France (BioModels BIOMD0000000983).

Organism: Homo sapiens; Severe acute respiratory syndrome coronavirus 2
Publication: PMID 32958091
Annotated as: DOID:0080600

The main objective of this paper is to address the following question: are the containment measures imposed by most of the world governments effective and sufficient to stop the epidemic of COVID-19 beyond the lock-down period? In this paper, we propose a mathematical model which allows us to investigate and analyse this problem. We show by means of the reproductive number, R0 that the containment measures appear to have slowed the growth of the outbreak. Nevertheless, these measures remain only effective as long as a very large fraction of population, p, greater than the critical value 1 − 1/R0 remains confined. Using French current data, we give some simulation experiments with five scenarios including: (i) the validation of model with p estimated to 93%, (ii) the study of the effectiveness of containment measures, (iii) the study of the effectiveness of the large-scale testing, (iv) the study of the social distancing and wearing masks measures and (v) the study taking into account the combination of the large-scale test of detection of infected individuals and the social distancing with linear progressive easing of restrictions. The latter scenario was shown to be effective at overcoming the outbreak if the transmission rate decreases to 75% and the number of tests of detection is multiplied by three. We also noticed that if the measures studied in our five scenarios are taken separately then the second wave might occur at least as far as the parameter values remain unchanged.